Ligand: compound 16m [PMID: 19931453]
Type: synthetic organic

Targets:
1. mGlu5 receptor [GRM5] (allosteric modulator, negative; pKi 7.4; human; PMID 19931453)
2. mGlu5 receptor [GRM5] (allosteric modulator, negative; pIC50 7.5; human; PMID 19931453)